iron(III) chelated carboxymycobactin T (R=8 carbon, final carbon is carboxyl group) (cpd15952) in ModelSEED biochemistry

formula C33H44N5O12, charge -1, mass 702.0

Synonyms: iron-III--chelated-carboxymycobactin-T--R8-carbon--final-carbon-is-carboxyl-group

BiGG fcmcbtt

Formed in:
- Fe+3 [inside] + carboxymycobactin T (R=8 carbon, final carbon is carboxyl group) [outside] <=> iron(III) chelated carboxymycobactin T (R=8 carbon, final carbon is carboxyl group) [outside] (rxn10797)
Consumed in:
- iron(III) chelated carboxymycobactin T (R=8 carbon, final carbon is carboxyl group) <=> Fe+3 + carboxymycobactin T (R=8 carbon, final carbon is carboxyl group) (rxn10808)